Kinetic measurements of one enzymatic reaction
Saccharomyces cerevisiae: acylglycerone-phosphate reductase (EC 1.1.1.101), AYR1 (P40471). Source: The acyl dihydroxyacetone phosphate pathway enzymes for glycerolipid biosynthesis are present in the yeast Saccharomyces cerevisiae (PMID 1512203).
  forward direction; rate law Michaelis-Menten; pH 7.5, 30 °C; concentration(NADPH) 0 to 0.0002 M, Vmax 6.333e-08 mol s^-1 g^-1, concentration(1-O-Hexadecyl glycerone phosphate) 6e-05 M, Km(NADPH) 1.5e-05 M
  forward direction; rate law Michaelis-Menten; pH 7.5, 30 °C; Km(1-O-Hexadecyl glycerone phosphate) 2e-05 M, Vmax 4.667e-08 mol s^-1 g^-1, concentration(NADPH) 7e-05 M, concentration(1-O-Hexadecyl glycerone phosphate) 0 to 5e-05 M

Reaction: NADPH + 1-O-Hexadecyl glycerone phosphate <-> NADP+ + 1-O-Hexadecyl-sn-glycerol 3-phosphate (SABIO-RK)